EC 3.1.1.110: xylono-1,5-lactonase (BRENDA)
BRENDA pathways: d-xylose degradation
KEGG pathways: Pentose and glucuronate interconversions
MetaCyc pathways: D-xylose degradation IV; D-xylose degradation V

Toivari, M.; Nygard, Y.; Kumpula, E.; Vehkomaeki, M.; Bencina, M.; Valkonen, M.; Maaheimo, H.; Andberg, M.; Koivula, A.; Ruohonen, L.; Penttilae, M.; Wiebe, M. Metabolic engineering of Saccharomyces cerevisiae for bioconversion of D-xylose to D-xylonate (2012), Metab. Eng., 14, 427-436 .
Organisms: Caulobacter vibrioides, Caulobacter vibrioides ATCC 19089
Protein: xylC (Q9A9Z1) [Caulobacter vibrioides, Caulobacter vibrioides ATCC 19089]
Application: synthesis (when engineering Saccharomyces cerevisiae for production of D-xylonate from D-xylose, a strain expressing the D-xylonolactone lactonase xylC along with D-xylose dehydrogenase xylB excretes more D-xylonate earlier during the cultivation, both at pH 5.5 and at pH3, than the strains lacking the lactonase. In Sacchaormyces cerevisiae, the linear form may be more toxic than the lactone form and a more gradual hydrolysis of the lactone form may be advantageous to the cell) [Caulobacter vibrioides]
Names used: CC_0820 [Caulobacter vibrioides]; XylC [Caulobacter vibrioides]

Nygard, Y.; Maaheimo, H.; Mojzita, D.; Toivari, M.; Wiebe, M.; Resnekov, O.; Gustavo Pesce, C.; Ruohonen, L.; Penttilae, M. Single cell and in vivo analyses elucidate the effect of xylC lactonase during production of D-xylonate in Saccharomyces cerevisiae (2014), Metab. Eng., 25, 238-247 .
Organisms: Caulobacter vibrioides, Caulobacter vibrioides ATCC 19089
Protein: xylC (Q9A9Z1) [Caulobacter vibrioides, Caulobacter vibrioides ATCC 19089]
Application: synthesis (for synthesis of D-xylonate in Saccharomyces cerevisiae, coexpression of XylC with D-xylose dehydrogenase XylB facilitates rapid opening of the lactone and more D-xylonate is initially produced than in its absence. The lactone and linear forms of D-xylonic acid are produced, accumulate intracellularly, and are partially exported within 15-60 min of D-xylose provision) [Caulobacter vibrioides]
Names used: CC_0820 [Caulobacter vibrioides]; XylC [Caulobacter vibrioides]

Cao, Y.; Xian, M.; Zou, H.; Zhang, H. Metabolic engineering of Escherichia coli for the production of xylonate (2013), PLoS ONE, 8, e67305 .
Organisms: Caulobacter vibrioides, Caulobacter vibrioides ATCC 19089
Protein: xylC (Q9A9Z1) [Caulobacter vibrioides, Caulobacter vibrioides ATCC 19089]
Application: synthesis (production of xylonate from xylose in Escerichia coli. Through the coexpression of a xylose dehydrogenase (XdH) and a xylonolactonase (XylC) from Caulobacter crescentus, the recombinant strain can convert 1 g/l xylose to 0.84 g/l xylonate and 0.10 g/l xylonolactone. After disruption of endogenous genes XylA and XylB encoding xylose isomerase and xylulose kinase, the finally engineered strain under fed-batch conditions, produces up to 27.3 g/l xylonate and 1.7 g/l xylonolactone from 30 g/l xylose, about 88% of the theoretical yield) [Caulobacter vibrioides]
Names used: CC_0820 [Caulobacter vibrioides]; XylC [Caulobacter vibrioides]